glycine amidinotransferase
EC 2.1.4.1
Class: Transferases > Transferring one-carbon groups > Amidinotransferases
Systematic name: L-arginine:glycine amidinotransferase
Also called: arginine-glycine amidinotransferase; arginine-glycine transamidinase; glycine transamidinase

## Reaction
* L-arginine + glycine = L-ornithine + guanidinoacetate

## Reactions in KEGG
* Taurine + L-Arginine <=> Taurocyamine + L-Ornithine (R01686)
* L-Arginine + 4-Aminobutanoate <=> L-Ornithine + 4-Guanidinobutanoate (R01989)
* L-Arginine + Glycine <=> L-Ornithine + Guanidinoacetate (R00565)

## Substrates
* L-arginine; glycine

## Products
* L-ornithine; guanidinoacetate

## Pathways
* Glycine, serine and threonine metabolism (map00260)
* Arginine and proline metabolism (map00330)
* Metabolic pathways (map01100)

## Comment
* Canavanine can act instead of arginine.

## Orthologs
* glycine amidinotransferase (GATM, K00613): human GATM

## History
* EC 2.1.4.1 created 1961 as EC 2.6.2.1, transferred 1965 to EC 2.1.4.1

## References
* Borsook H and Dubnoff JW. The formation of glycocyamine in animal tissues. J Biol Chem 138:389-403 (1941)
* CONCONI F and GRAZI E. TRANSAMIDINASE OF HOG KIDNEY. I. PURIFICATION AND PROPERTIES. J Biol Chem 240:2461-4 (1965) PMID:14304853
* McGuire DM et al. The effect of growth hormone and thyroxine on the amount of L-arginine:glycine amidinotransferase in kidneys of hypophysectomized rats. Purification and some properties of rat kidney transamidinase. J Biol Chem 255:1152-9 (1980) PMID:6766137
* Ratner S. Transamidination. In: Boyer PD, Lardy H, Myrback K (eds). The Enzymes. 2nd ed. Vol. 6. New York: Academic Press; 1962. p. 267-275.
* RATNER S and ROCHOVANSKY O. Biosynthesis of guanidinoacetic acid.  I.  Purification and properties of transamidinase. Arch Biochem Biophys 63:277-95 (1956) PMID:13355454
* RATNER S and ROCHOVANSKY O. Biosynthesis of guanidinoacetic acid.  II.  Mechanism of amidine group transfer. Arch Biochem Biophys 63:296-315 (1956) PMID:13355455
* WALKER JB. Biosynthesis of arginine from canavanine and ornithine in kidney. J Biol Chem 218:549-56 (1956) PMID:13278360
* WALKER JB. Studies on the mechanism of action of kidney transamidinase. J Biol Chem 224:57-66 (1957) PMID:13398387
